Roles of long non-coding RNAs in lung cancer
The roles of long non-coding RNAs in lung cancer. Zhe Cao, et al. J Cancer. 2022;13(1):174-183. PMC8692699, F2

Regulatory network of HOTAIR in lung cancer. HOTAIR regulates the growth and proliferation of lung cancer cells by inhibition of p53 and p21. HOTAIR-mediated epigenetic gene expression is dependent on its function as a scaffold for PRC2 and LSD1regulating PTEN, HOXD10, β-catenin and Wif1. Through the methylation of HOXA1, HOTAIR activates the NF-kB signaling pathway. HOTAIR also acts as a ceRNA for regulation of miRNAs, such as miR-329 and miR-214.

Candidate Homo sapiens genes, from OCR of the figure and alias matching: PHOX2A, SP1, HOTAIR, HOXA1, DNM1, PDPK1
Candidate Mus musculus genes, from OCR of the figure and alias matching: Phox2a, Sp1, Hotair, Ezh2, Hoxa1, Dnm1, Pdpk1
